MNXR171580: reaction in the MetaNetX namespace

Reaction: a cytidine in RNA (MNXM1091145) + S-adenosyl-L-methionine (MNXM1363767) = an N(3)-methylcytidine in RNA (MNXM1091146) + S-adenosyl-L-homocysteine (MNXM1102167)
Not balanced or not checked.
Compounds:
- a cytidine in RNA (MNXM1091145; rheaG:15704)
- S-adenosyl-L-methionine (MNXM1363767; chebi:59789), C15H23N6O5S, charge 1, SMILES C[S+](CC[C@H]([NH3+])C(=O)[O-])C[C@H]1O[C@@H](N2C=NC3=C2N=CN=C3N)[C@H](O)[C@@H]1O
- an N(3)-methylcytidine in RNA (MNXM1091146; rheaG:15705)
- S-adenosyl-L-homocysteine (MNXM1102167; chebi:57856), C14H20N6O5S, charge 0, SMILES NC1=NC=NC2=C1N=CN2[C@@H]1O[C@H](CSCC[C@H]([NH3+])C(=O)[O-])[C@@H](O)[C@H]1O

The same reaction in each source database:
- Rhea 60900: a cytidine in RNA + S-adenosyl-L-methionine = an N(3)-methylcytidine in RNA + S-adenosyl-L-homocysteine + H(+)
